MNXR142499: Deoxyhypusine synthase

Reaction: spermidine (MNXM124) [side 1] + ubiquinone-9 (MNXM1363635) [side 2] = propane-1,3-diamine (MNXM350) [side 1] + ubiquinol-6 (MNXM5319) [side 2]
Not balanced or not checked. Transport between compartments.
Compounds:
- spermidine (MNXM124; chebi:57834), C7H22N3, charge 3, SMILES [NH3+]CCCC[NH2+]CCC[NH3+]
- ubiquinone-9 (MNXM1363635; chebi:18160), C54H82O4, charge 0, SMILES COC1=C(OC)C(=O)C(C/C=C(\C)CC/C=C(\C)CC/C=C(\C)CC/C=C(\C)CC/C=C(\C)CC/C=C(\C)CC/C=C(\C)CC/C=C(\C)CCC=C(C)C)=C(C)C1=O
- propane-1,3-diamine (MNXM350; chebi:57484), C3H12N2, charge 2, SMILES [NH3+]CCC[NH3+]
- ubiquinol-6 (MNXM5319; chebi:52970), C39H60O4, charge 0, SMILES COC1=C(O)C(C)=C(C/C=C(\C)CC/C=C(\C)CC/C=C(\C)CC/C=C(\C)CC/C=C(\C)CCC=C(C)C)C(O)=C1OC

The same reaction in each source database:
- ModelSEED rxn12898 (Deoxyhypusine synthase; DYS1): Spermidine [inside] + Ubiquinone-9 [outside] = 1,3-Propanediamine [inside] + Ubiquinol-6 [outside]
